Pathway figure: Multiple Protein Kinases via Activation of Transcription Factors NFKB, AP-1 and C/EBPD Regulate the IL-6/IL-8 Production by HIV-1 Vpr in Astrocytes
Paper: Multiple Protein Kinases via Activation of Transcription Factors NF-κB, AP-1 and C/EBP-δ Regulate the IL-6/IL-8 Production by HIV-1 Vpr in Astrocytes. Mohitkumar R. Gangwani, et al. PLoS One. 2015;10(8):e0135633. PMC4535882, Fig 7
Text mining of the figure suggests these Homo sapiens genes: AKT1, AKT3, AKT2, EBP

Caption: HIV-1 Vpr activates PI3K/Akt, p38-MAPK and Jnk-MAPK related signaling pathways in SVGA astrocytes. These signaling molecules lead to the activation of transcription factors NF-κB, C/EBP-δ and AP-1, which bind to the IL-6 and IL-8 promoter and induce their expression in astrocytes. Blue lines represent pathway for IL-6, while yellow lines depict the pathway for IL-8.
